Pcdhga4 (MGI:MGI:1935216)
GO-CAM causal activity model. Organism: Mus musculus.

Annotated activities:
- Pcdhga4 has no recorded molecular function [no data found: GO_REF:0000015]
Other statements:
- Pcdhga4 (located in membrane) [direct assay: PMID 15347688]